Mitogen-activated protein kinase 1 (MAPK1, UniProt P28482)

Organism: Homo sapiens
Cofactors: Magnesium
EC: 2.7.11.24

Reactions catalysed:
ETS domain-containing protein Elk-1 => ETS domain-containing protein Elk-1 + Phosphate
Renin Receptor => Transforming growth factor beta

Reactions it takes part in:
Mitogen-activated protein kinase 1 => Mitogen-activated protein kinase 1 + Phosphate; catalysed by Dual specificity mitogen-activated protein kinase kinase 2
Dual specificity mitogen-activated protein kinase kinase => Mitogen-activated protein kinase 1
Mitogen-activated protein kinase 1 => Cytosolic phospholipase A2

Regulation:
RAF proto-oncogene serine/threonine-protein kinase activates (+) Mitogen-activated protein kinase 1
Mitogen-activated protein kinase 1 activates (+) Dual specificity mitogen-activated protein kinase kinase 4
[Dual specificity mitogen-activated protein kinase kinase 1:Phosphate] activates (+) [Phosphate:Mitogen-activated protein kinase 1]
[Phosphate:Mitogen-activated protein kinase 1] activates (+) [Phosphate:Early growth response protein 1:ELK1]
Mitogen-activated protein kinase 1 activates (+) Signal transducer and activator of transcription 3

Function:
Acts as a transcriptional repressor. Binds to a [GC]AAA[GC] consensus sequence. Repress the expression of interferon gamma-induced genes. Seems to bind to the promoter of CCL5, DMP1, IFIH1, IFITM1, IRF7, IRF9, LAMP3, OAS1, OAS2, OAS3 and STAT1. Transcriptional activity is independent of kinase activity